caffeoyl-4'-hydroxyphenyllactate (cpd24676) in ModelSEED biochemistry

formula C18H15O7, charge -1, mass 344.0; SMILES O=C(/C=C/c1ccc(O)c(O)c1)O[C@H](Cc1ccc(O)cc1)C(=O)[O-]; InChIKey ZIUGAQNCXNLSFT-KZJSRBBCSA-M

Synonyms: caffeoyl-4'-hydroxyphenyllactic acid

MetaCyc CPD-6979

Formed in:
- NADPH + O2 + H+ + 4-coumaroyl-4'-hydroxyphenyllactate => H2O + NADP + caffeoyl-4'-hydroxyphenyllactate (rxn24337)
- O2 + Reduced flavin + 4-coumaroyl-4'-hydroxyphenyllactate <=> H2O + H+ + Flavin + caffeoyl-4'-hydroxyphenyllactate (rxn47932)
Consumed in:
- NADPH + O2 + H+ + caffeoyl-4'-hydroxyphenyllactate => H2O + NADP + Rosmarinate (rxn24338)
- O2 + Reduced flavin + caffeoyl-4'-hydroxyphenyllactate <=> H2O + H+ + Rosmarinate + Flavin (rxn43075)